Pcdhga6
Organism: Mus musculus

Ligands in cell-cell communication lists:
- Pcdhga6: listed by CellChatDB v2, ConnectomeDB2025; PCDH signalling; cell-cell contact; PMID 35253643, 32694982, 25171406